PMID:25492806 snRNAs mouse
Organism: Mus musculus
Type: Gene Ontology causal activity model

Activities:
1. activity of Rnu11 [PMID 25492806]
   occurs in: retinal bipolar neuron [PMID 25492806]
2. activity of Rnu11 [PMID 25492806]
   occurs in: central nervous system [PMID 25492806]
3. activity of Rnu11 [PMID 25492806]
   occurs in: embryo [PMID 25492806]
4. activity of Rnu12 [PMID 25492806]
   occurs in: retinal bipolar neuron [PMID 25492806]
5. activity of Rnu12 [PMID 25492806]
   occurs in: central nervous system [PMID 25492806]
6. activity of Rnu12 [PMID 25492806]
   occurs in: embryo [PMID 25492806]
7. activity of MGI:3799640 [PMID 25492806]
   occurs in: retinal bipolar neuron [PMID 25492806]
8. activity of MGI:3799640 [PMID 25492806]
   occurs in: central nervous system [PMID 25492806]
9. activity of MGI:3799640 [PMID 25492806]
   occurs in: embryo [PMID 25492806]
10. activity of MGI:3799637 [PMID 25492806]
   occurs in: retinal bipolar neuron [PMID 25492806]
11. activity of MGI:3799637 [PMID 25492806]
   occurs in: central nervous system [PMID 25492806]
12. activity of MGI:3799637 [PMID 25492806]
   occurs in: embryo [PMID 25492806]
13. activity of Rnu11 [PMID 25492806]
   occurs in: limb bud [PMID 25492806]
14. activity of Rnu12 [PMID 25492806]
   occurs in: limb bud [PMID 25492806]
15. activity of MGI:3799640 [PMID 25492806]
   occurs in: limb bud [PMID 25492806]
16. activity of MGI:3799637 [PMID 25492806]
   occurs in: limb bud [PMID 25492806]
17. activity of Rnu12 [PMID 25492806]
   part of: negative regulation of neuron apoptotic process (occurs in retinal bipolar neuron) [PMID 25492806]

Gene products: MGI:3799637, MGI:3799640, Rnu11, Rnu12